Angiotensin Maturation 9 (Mouse)
Organism: Mus musculus
Type: Gene Ontology causal activity model
This pathway describes the processing of angiotensinogen -> angiotensin I -> angiotensin II -> angiotensin (1-7).
Gene products: Agt, Prep, Ren1

Activities:
1. gene expression
   output: Agt
2. aspartic-type endopeptidase activity, enabled by Ren1 [direct assay: PMID 27649628]
   water + Agt => angiotensin I dizwitterion
   occurs in: extracellular region (part of metanephros) [PMID 27649628]
   part of: angiotensin maturation [PMID 27649628]
3. metallocarboxypeptidase activity, enabled by Prep [mutant phenotype: PMID 27649628]
   angiotensin I dizwitterion => Ile(5)-angiotensin II (1-7) dizwitterion
   occurs in: extracellular region (part of metanephros) [PMID 27649628]
   part of: angiotensin maturation [PMID 27649628]